Operon: cysPUWAM
Species: Escherichia coli K-12 MG1655
Database: RegulonDB 14.5
Location: 2538672-2543528, reverse strand
Promoter sequences: the transcription start is the capital letter

Genes in order:
1. cysP (b2425): thiosulfate/sulfate ABC transporter periplasmic binding protein CysP
2. cysU (b2424): sulfate/thiosulfate ABC transporter inner membrane subunit CysU
3. cysW (b2423): sulfate/thiosulfate ABC transporter inner membrane subunit CysW
4. cysA (b2422): sulfate/thiosulfate ABC transporter ATP binding subunit
5. cysM (b2421): cysteine synthase B

Transcription units:
- cysP, cysU, cysW, cysA, cysM, from promoter cysPp (sigma70), start -29 from cysP, sequence accaaacggtatataaaaccgttactcctttcacgtccgttataaatatgatggctattaGaaagtcattaaatttataag; activated by CysB-O-acetyl-L-serine; repressed by H-NS. Unrated evidence, PMID 2188958, 2188959, 32349403, 21221969.
